Organism: Homo sapiens
Source: DIANA-TarBase

Experimentally supported targets (23):
- ACOX1 (acyl-CoA oxidase 1)
- ADAR (adenosine deaminase RNA specific)
- ARHGDIA (Rho GDP dissociation inhibitor alpha)
- ARPP19 (cAMP regulated phosphoprotein 19)
- CACNG8 (calcium voltage-gated channel auxiliary subunit gamma 8)
- CTSZ (cathepsin Z)
- FBN2 (fibrillin 2)
- HLA-B (major histocompatibility complex, class I, B)
- HNRNPK (heterogeneous nuclear ribonucleoprotein K)
- HUWE1 (HECT, UBA and WWE domain containing E3 ubiquitin protein ligase 1)
- MCFD2 (multiple coagulation factor deficiency 2, ER cargo receptor complex subunit)
- NCOA3 (nuclear receptor coactivator 3)
- NDE1 (nudE neurodevelopment protein 1)
- PATL1 (PAT1 homolog 1, processing body mRNA decay factor)
- PEDS1-UBE2V1 (PEDS1-UBE2V1 readthrough)
- RHOC (ras homolog family member C)
- SNRNP200 (small nuclear ribonucleoprotein U5 subunit 200)
- TAB2 (TGF-beta activated kinase 1 (MAP3K7) binding protein 2)
- TOMM20 (translocase of outer mitochondrial membrane 20)
- USP6NL (USP6 N-terminal like)
- VAT1 (vesicle amine transport 1)
- WLS (Wnt ligand secretion mediator)
- ZFP36L1 (ZFP36 like 1 zinc finger CCCH-type)

microRNA: hsa-miR-92b-5p
